(GlcA)2(GlcNAc)1(S)1 (cpd21732) in ModelSEED biochemistry

KEGG G13040

Formed in:
- H2O + (GlcA)2(GlcNAc)1(S)2 <=> Sulfate + (GlcA)2(GlcNAc)1(S)1 (rxn39871)
Consumed in:
- H2O + (GlcA)2(GlcNAc)1(S)1 <=> Glucuronate + (GlcA)1(GlcNAc)1(S)1 (rxn39872)